LILRB4 (leukocyte immunoglobulin-like receptor, subfamily B (with TM and ITIM domains), member 4)
Signalling relations curated in SPIKE. Organism: Homo sapiens.

Upstream: MYC inhibits (-) LILRB4 by transcription regulation. MYC putative target genes [Zeller 2006, PMID 17093053]